Participants:
- 4-ethylbenzyl alcohol: CHEBI:231519; formula C9H12O, charge 0; SMILES CCc1ccc(CO)cc1
- O2 [dioxygen]: CHEBI:15379; formula O2, charge 0; SMILES O=O
- 4-ethylbenzaldehyde: CHEBI:167400; formula C9H10O, charge 0; SMILES CCc1ccc(C=O)cc1
- H2O2 [hydrogen peroxide]: CHEBI:16240; formula H2O2, charge 0; SMILES OO
Reaction SMILES (left to right): CCC1=CC=C(CO)C=C1.O=O>>CCC1=CC=C(C=O)C=C1.[H]OO[H]
Status: approved, chemically balanced.

Literature: PMID:10809692

These participants make up RHEA:80467: 4-ethylbenzyl alcohol + O2 = 4-ethylbenzaldehyde + H2O2
Gene Ontology function: GO:0047682 aryl-alcohol oxidase activity
Specific form of: an aromatic primary alcohol + O2 = an aromatic aldehyde + H2O2 (RHEA:17541)
